MNXR116215: 3-cyanopyridine hydratase

Reaction: nicotinamide = 3-cyanopyridine + H2O
Mass and charge balanced.
Compounds:
- nicotinamide (MNXM216; chebi:17154), C6H6N2O, charge 0, SMILES NC(=O)C1=CC=CN=C1
- 3-cyanopyridine (MNXM6088; chebi:86556), C6H4N2, charge 0, SMILES N#CC1=CC=CN=C1
- H2O (WATER; mnx:WATER), H2O, charge 0, SMILES [H]O[H]
EC numbers: 4.2.1.84 (nitrile hydratase)

The same reaction in each source database:
- MetaCyc R313-RXN: nicotinamide <= 3-cyanopyridine + H2O
- ModelSEED rxn20285 (3-cyanopyridine hydratase; R313-RXN.c): H2O + 3-cyanopyridine = Nicotinamide
- ModelSEED rxn30762 (R313-RXN; 3-cyanopyridine hydratase; reac_609): H2O + 3-cyanopyridine = Nicotinamide
